Target: IL6ST+LIFR
Organism: Homo sapiens
Identifier: complex of P40189_P42702

Regulation collected from pathway and interaction resources:
1. LIF (Leukemia inhibitory factor) activates IL6ST+LIFR [CellChatDB, CellPhoneDB, DLRP, HPMR, ICELLNET, KEGG-MEDICUS; PMID 12601009, 12707269, 16051226, 30578761, 9716487, 9143707]
2. OSM (Oncostatin-M) activates IL6ST+LIFR [CellChatDB, CellPhoneDB, DLRP, HPMR, ICELLNET, KEGG-MEDICUS; PMID 10854424, 1536831, 1542794, 16051226, 26187859, 9143707]
3. CTF1 (Cardiotrophin-1) activates IL6ST+LIFR [CellChatDB, DLRP, ICELLNET, KEGG-MEDICUS; PMID 11834704, 9030543, 9143707]
4. Signalling regulators without a cited paper, each activates IL6ST+LIFR: CLCF1, CNTF, IL11, IL13, IL27, IL31, IL6 [KEGG-MEDICUS]

Intercellular roles and location: adhesion, cell adhesion, cell surface, extracellular, ligand, plasma membrane, plasma membrane transmembrane, receptor, secreted, transmembrane